Regulon: CssR regulon
Organism: Bacillus amyloliquefaciens FZB42
Source: RegPrecise 3
Regulator type: Transcription factor
Regulation mode: activator
Size: 4 genes in 3 operons
Method: comparative genomics reconstruction; positions are relative to the first gene's start codon
Biological process: Protein secretion stress response
Effector: CssS, sensor histidine kinase
Regulator family: OmpR
Regulator locus tag: RBAM_030120
Regulog: CssR - Bacillales

Regulated operons:
- htrA. Sites: TTTTCACA-(0)-ATTTCCCA at -111 (score 8.5); TTTTCATT-(1)-TTATCCCA at -90 (score 6.4). Genes: htrA (RBAM_012750): Serine protease, DegP/HtrA, do-like (EC 3.4.21.-).
- htrB. Sites: TTTTCATA-(0)-ATTTCACA at -221 (score 8.5); TTTTCATT-(1)-TTATCCCA at -200 (score 6.4). Genes: htrB (RBAM_030110): Serine protease, DegP/HtrA, do-like (EC 3.4.21.-).
- cssR-cssS. Sites: TGGGATAA-(1)-AATGAAAA at -93 (score 0.4); TGTGAAAT-(0)-TATGAAAA at -71 (score 1.1). Genes: cssR (RBAM_030120): Two-component response regulator of protein secretion stress, OmpR family; cssS (RBAM_030130): Two-component sensor histidine kinase.
